# HLA-DRB3
Organism: Homo sapiens
Protein name: HLA class II histocompatibility antigen, DR beta 3 chain

Receptors in cell-cell communication lists:
- CD4 (T-cell surface glycoprotein CD4): listed by CellChatDB (via LIANA), CellChatDB v2, LIANA consensus, NicheNet v2, OmniPath ligrecextra; MHC-II signalling; cell-cell contact; KEGG: hsa04514; stimulation
- LAG3 (Lymphocyte activation gene 3 protein): listed by ICELLNET (via LIANA), ICELLNET v2, LIANA consensus, NicheNet v2; Checkpoint: Lag3; PMID 26927206, 22437870